Pathway figure: Overview of flux analysis using various SIL substrates
Paper: Measurement of metabolic fluxes using stable isotope tracers in whole animals and human patients. Julie A. Reisz, et al. Curr Opin Clin Nutr Metab Care. ;20(5):366-374. PMC5794022, FIGURE 4
Automatic matches of the figure's words to Homo sapiens gene names (unchecked): DAND5, MFAP1, BRAP

Caption: Overview of flux analysis using various SIL substrates. (a) Uniformly labeled glucose results in enrichment of lactate (M+3), TCA cycle intermediates (M+2), and PPP metabolites (M+5). (b) Use of [1, 2, 3–13C3]glucose generates M+3 lactate via glycolysis and M+2 lactate by the PPP and serves as a method for quantifying the modulation of glucose catabolism. (c) [13C5, 15N2]glutamine fully enriches TCA metabolites and is helpful for assessing GSH homeostasis. (d) Approaches using uniformly labeled aspartate and/or arginine allow for investigations of TCA cycle, purine nucleotides, and nitrogen metabolism. Strategic choices of substrates or combinations of substrates are dependent on pathways of interest downstream. GSH, glutathione; GSSG, glutathione disulfide; IMP, inosine monophosphat; PPP, pentose phosphate pathway; SIL, stable isotope labelled; TCA, tricarboxylic acid cycle.
